Organism: Homo sapiens
Source: ICELLNET complex, subfamily

Members (16):
1. BTLA, CD274, CD28, CD80, CD86, CTLA4, HHLA2, ICOS, ICOSLG, KIR3DL3, NCR3, NCR3LG1, PDCD1, PDCD1LG2, TMIGD2, VTCN1

Category: B7